Organism: Homo sapiens
Source: PhosphoSitePlus disease-associated sites

Proteins with increased modification (5):
- CTNND1 (catenin delta 1): S268-p increased; PMID 27516388
- MAPK1 (mitogen-activated protein kinase 1): T185-p increased; Y187-p increased; PMID 17671177
- MAPK3 (mitogen-activated protein kinase 3): Y204-p increased; T202-p increased; PMID 17671177
- RPS6 (ribosomal protein S6): S244-p increased; S240-p increased; PMID 17671177
- TSC2 (TSC complex subunit 2): S664-p increased; T1462-p increased; S939-p increased; PMID 17671177, 12150915

Disease: tuberous sclerosis
